Reactions with no subsystem in Saccharomyces cerevisiae S288C (part 3 of 15)
Subsystem of Dikicioglu2018 - Genome-scale metabolic model of Saccharomyces cerevisiae including comprehensive iron metabolism network (BioModels MODEL1709260000), a genome-scale metabolic model of Saccharomyces cerevisiae S288C. It holds 1799 reactions and 382 genes.

291. IPS phospholipase C (r_0628)
   H2O + mannosylinositol phosphorylceramide B' (C24) -> ceramide-2' (C24) + mannose-1D-myo-inositol 1-phosphate  (mitochondrion)
   Genes: ISC1 [YER019W]
   Evidence: PMID 17880915, 18296751

292. IPS phospholipase C (r_0629)
   H2O + mannosylinositol phosphorylceramide B' (C26) -> ceramide-2' (C26) + mannose-1D-myo-inositol 1-phosphate  (mitochondrion)
   Genes: ISC1 [YER019W]
   Evidence: PMID 17880915, 18296751

293. IPS phospholipase C (r_0630)
   H2O + mannosylinositol phosphorylceramide B (C24) -> ceramide-2 (C24) + mannose-1D-myo-inositol 1-phosphate  (mitochondrion)
   Genes: ISC1 [YER019W]
   Evidence: PMID 17880915, 18296751

294. IPS phospholipase C (r_0631)
   H2O + mannosylinositol phosphorylceramide B (C26) -> ceramide-2 (C26) + mannose-1D-myo-inositol 1-phosphate  (mitochondrion)
   Genes: ISC1 [YER019W]
   Evidence: PMID 17880915, 18296751

295. IPS phospholipase C (r_0632)
   H2O + mannosylinositol phosphorylceramide C (C24) -> ceramide-3 (C24) + mannose-1D-myo-inositol 1-phosphate  (mitochondrion)
   Genes: ISC1 [YER019W]
   Evidence: PMID 17880915, 18296751

296. IPS phospholipase C (r_0633)
   H2O + mannosylinositol phosphorylceramide C (C26) -> ceramide-3 (C26) + mannose-1D-myo-inositol 1-phosphate  (mitochondrion)
   Genes: ISC1 [YER019W]
   Evidence: PMID 17880915, 18296751

297. IPS phospholipase C (r_0634)
   H2O + mannosylinositol phosphorylceramide D (C24) -> ceramide-4 (C24) + mannose-1D-myo-inositol 1-phosphate  (mitochondrion)
   Genes: ISC1 [YER019W]
   Evidence: PMID 17880915, 18296751

298. IPS phospholipase C (r_0635)
   H2O + mannosylinositol phosphorylceramide D (C26) -> ceramide-4 (C26) + mannose-1D-myo-inositol 1-phosphate  (mitochondrion)
   Genes: ISC1 [YER019W]
   Evidence: PMID 17880915, 18296751

299. IPS phospholipase C (r_0636)
   H2O + inositol phosphomannosylinositol phosphoceramide A (C24) -> ceramide-1 (C24) + mannose-(1D-myo-inositol 1-phosphate)2  (mitochondrion)
   Genes: ISC1 [YER019W]
   Evidence: PMID 17880915, 18296751

300. IPS phospholipase C (r_0637)
   H2O + inositol phosphomannosylinositol phosphoceramide A (C26) -> ceramide-1 (C26) + mannose-(1D-myo-inositol 1-phosphate)2  (mitochondrion)
   Genes: ISC1 [YER019W]
   Evidence: PMID 17880915, 18296751

301. IPS phospholipase C (r_0638)
   H2O + inositol phosphomannosylinositol phosphoceramide B' (C24) -> ceramide-2' (C24) + mannose-(1D-myo-inositol 1-phosphate)2  (mitochondrion)
   Genes: ISC1 [YER019W]
   Evidence: PMID 17880915, 18296751

302. IPS phospholipase C (r_0639)
   H2O + inositol phosphomannosylinositol phosphoceramide B' (C26) -> ceramide-2' (C26) + mannose-(1D-myo-inositol 1-phosphate)2  (mitochondrion)
   Genes: ISC1 [YER019W]
   Evidence: PMID 17880915, 18296751

303. IPS phospholipase C (r_0640)
   H2O + inositol phosphomannosylinositol phosphoceramide B (C24) -> ceramide-2 (C24) + mannose-(1D-myo-inositol 1-phosphate)2  (mitochondrion)
   Genes: ISC1 [YER019W]
   Evidence: PMID 17880915, 18296751

304. IPS phospholipase C (r_0641)
   H2O + inositol phosphomannosylinositol phosphoceramide B (C26) -> ceramide-2 (C26) + mannose-(1D-myo-inositol 1-phosphate)2  (mitochondrion)
   Genes: ISC1 [YER019W]
   Evidence: PMID 17880915, 18296751

305. IPS phospholipase C (r_0642)
   H2O + inositol phosphomannosylinositol phosphoceramide C (C24) -> ceramide-3 (C24) + mannose-(1D-myo-inositol 1-phosphate)2  (mitochondrion)
   Genes: ISC1 [YER019W]
   Evidence: PMID 17880915, 18296751

306. IPS phospholipase C (r_0643)
   H2O + inositol phosphomannosylinositol phosphoceramide C (C26) -> ceramide-3 (C26) + mannose-(1D-myo-inositol 1-phosphate)2  (mitochondrion)
   Genes: ISC1 [YER019W]
   Evidence: PMID 17880915, 18296751

307. IPS phospholipase C (r_0644)
   H2O + inositol phosphomannosylinositol phosphoceramide D (C24) -> ceramide-4 (C24) + mannose-(1D-myo-inositol 1-phosphate)2  (mitochondrion)
   Genes: ISC1 [YER019W]
   Evidence: PMID 17880915, 18296751

308. IPS phospholipase C (r_0645)
   H2O + inositol phosphomannosylinositol phosphoceramide D (C26) -> ceramide-4 (C26) + mannose-(1D-myo-inositol 1-phosphate)2  (mitochondrion)
   Genes: ISC1 [YER019W]
   Evidence: PMID 17880915, 18296751

309. IPS phospholipase C (r_0646)
   H2O + inositol-P-ceramide A (C24) -> 1D-myo-inositol 1-phosphate + ceramide-1 (C24)  (endoplasmic reticulum)
   Genes: ISC1 [YER019W]
   Evidence: PMID 11006294, 18296751

310. IPS phospholipase C (r_0647)
   H2O + inositol-P-ceramide A (C26) -> 1D-myo-inositol 1-phosphate + ceramide-1 (C26)  (endoplasmic reticulum)
   Genes: ISC1 [YER019W]
   Evidence: PMID 11006294, 18296751

311. IPS phospholipase C (r_0648)
   H2O + inositol-P-ceramide B' (C24) -> 1D-myo-inositol 1-phosphate + ceramide-2' (C24)  (endoplasmic reticulum)
   Genes: ISC1 [YER019W]
   Evidence: PMID 11006294, 18296751

312. IPS phospholipase C (r_0649)
   H2O + inositol-P-ceramide B' (C26) -> 1D-myo-inositol 1-phosphate + ceramide-2' (C26)  (endoplasmic reticulum)
   Genes: ISC1 [YER019W]
   Evidence: PMID 11006294, 18296751

313. IPS phospholipase C (r_0650)
   H2O + inositol-P-ceramide B (C24) -> 1D-myo-inositol 1-phosphate + ceramide-2 (C24)  (endoplasmic reticulum)
   Genes: ISC1 [YER019W]
   Evidence: PMID 11006294, 18296751

314. IPS phospholipase C (r_0651)
   H2O + inositol-P-ceramide B (C26) -> 1D-myo-inositol 1-phosphate + ceramide-2 (C26)  (endoplasmic reticulum)
   Genes: ISC1 [YER019W]
   Evidence: PMID 11006294, 18296751

315. IPS phospholipase C (r_0652)
   H2O + inositol-P-ceramide C (C24) -> 1D-myo-inositol 1-phosphate + ceramide-3 (C24)  (endoplasmic reticulum)
   Genes: ISC1 [YER019W]
   Evidence: PMID 11006294, 18296751

316. IPS phospholipase C (r_0653)
   H2O + inositol-P-ceramide C (C26) -> 1D-myo-inositol 1-phosphate + ceramide-3 (C26)  (endoplasmic reticulum)
   Genes: ISC1 [YER019W]
   Evidence: PMID 11006294, 18296751

317. IPS phospholipase C (r_0654)
   H2O + inositol-P-ceramide D (C24) -> 1D-myo-inositol 1-phosphate + ceramide-4 (C24)  (endoplasmic reticulum)
   Genes: ISC1 [YER019W]
   Evidence: PMID 11006294, 18296751

318. IPS phospholipase C (r_0655)
   H2O + inositol-P-ceramide D (C26) -> 1D-myo-inositol 1-phosphate + ceramide-4 (C26)  (endoplasmic reticulum)
   Genes: ISC1 [YER019W]
   Evidence: PMID 11006294, 18296751

319. ketol-acid reductoisomerase (2-aceto-2-hydroxybutanoate) (r_0669)
   (S)-2-acetyl-2-hydroxybutanoate + H+ + NADPH -> (2R,3R)-2,3-dihydroxy-3-methylpentanoate + NADP(+)  (mitochondrion)
   Genes: ILV5 [YLR355C]
   Evidence: PMID 3027658

320. L-aminoadipate-semialdehyde dehydrogenase (NADPH) (r_0678)
   H+ + L-2-aminoadipate + NADPH + ATP -> L-allysine + NADP(+) + AMP + diphosphate  (cytoplasm)
   Genes: LYS2 [YBR115C] and LYS5 [YGL154C]
   Evidence: PMID 3928261

321. L-asparaginase (r_0679)
   H2O + L-asparagine -> ammonium + L-aspartate  (cytoplasm)
   Genes: ASP1 [YDR321W]
   Evidence: PMID 8026756

322. L-asparaginase (r_0680)
   H2O + L-asparagine -> ammonium + L-aspartate  (extracellular)
   Genes: ASP3-1 [YLR155C] or ASP3-2 [YLR157C] or ASP3-3 [YLR158C] or ASP3-4 [YLR160C]
   Evidence: PMID 3042786

323. L-erythro-4-hydroxyglutamate:2-oxoglutarate aminotransferase (r_0682)
   2-oxoglutarate + erythro-4-hydroxy-L-glutamic acid -> 4-hydroxy-2-oxoglutarate + L-glutamate  (mitochondrion)
   Genes: AAT1 [YKL106W]

324. 1-pyrroline-5-carboxylate dehydrogenase (r_0012)
   1-pyrroline-5-carboxylate + 2 H2O + NAD <-> H+ + L-glutamate + NADH  (mitochondrion)
   Genes: PUT2 [YHR037W]
   Evidence: PMID 387737

325. ornithine transacetylase (r_0818)
   L-glutamate + N(2)-acetyl-L-ornithine -> N-acetyl-L-glutamate + ornithine  (mitochondrion)
   Genes: ARG7 [YMR062C]

326. L-erythro-4-hydroxyglutamate:2-oxoglutarate aminotransferase (r_0683)
   2-oxoglutarate + erythro-4-hydroxy-L-glutamic acid -> 4-hydroxy-2-oxoglutarate + L-glutamate  (peroxisome)
   Genes: AAT2 [YLR027C]

327. L-serine deaminase (r_0689)
   L-serine -> ammonium + pyruvate  (cytoplasm)
   Genes: CHA1 [YCL064C]
   Evidence: PMID 2194168

328. L-sorbitol dehydrogenase (L-sorbose-producing) (r_0691)
   L-glucitol + NAD -> H+ + L-sorbose + NADH  (cytoplasm)
   Genes: SOR1 [YJR159W]

329. L-threonine deaminase (r_0692)
   L-threonine -> 2-oxobutanoate + ammonium  (cytoplasm)
   Genes: CHA1 [YCL064C]
   Evidence: PMID 1628804

330. L-threonine deaminase (r_0693)
   L-threonine -> 2-oxobutanoate + ammonium  (mitochondrion)
   Genes: ILV1 [YER086W]
   Evidence: PMID 3289762

331. leukotriene A4 hydrolase (r_0703)
   H2O + leukotriene A4 <-> (5S,6S)-di-HETE  (cytoplasm)
   Genes: LAP2 [YNL045W]
   Evidence: PMID 11601994

332. leukotriene A4 hydrolase (r_0704)
   H2O + leukotriene A4 <-> (5S,6S)-di-HETE  (nucleus)
   Genes: LAP2 [YNL045W]
   Evidence: PMID 11601994

333. leukotriene A4 hydrolase (r_0705)
   H2O + leukotriene A4 <-> Delta(6)-trans,Delta(8)-cis-leukotriene B4  (cytoplasm)
   Genes: LAP2 [YNL045W]
   Evidence: PMID 11601994

334. leukotriene A4 hydrolase (r_0706)
   H2O + leukotriene A4 <-> Delta(6)-trans,Delta(8)-cis-leukotriene B4  (nucleus)
   Genes: LAP2 [YNL045W]
   Evidence: PMID 11601994

335. mevalonate kinase (gtp) (r_0737)
   (R)-mevalonate + GTP -> (R)-5-phosphomevalonic acid + GDP + H+  (cytoplasm)
   Genes: ERG12 [YMR208W]

336. mevalonate kinase (UTP) (r_0738)
   (R)-mevalonate + UTP -> (R)-5-phosphomevalonic acid + H+ + UDP  (cytoplasm)
   Genes: ERG12 [YMR208W]

337. MIPC synthase (r_0747)
   GDP-alpha-D-mannose + inositol-P-ceramide A (C24) -> GDP + mannosylinositol phosphorylceramide A (C24)  (Golgi)
   Genes: (CSG2 [YBR036C] and CSH1 [YBR161W]) or (CSG2 [YBR036C] and SUR1 [YPL057C])
   Evidence: PMID 12954640, 18296751

338. isa MIPC (r_1513)
   mannosylinositol phosphorylceramide A (C24) -> 0.964286 mannosylinositol phosphorylceramide  (Golgi)

339. isa complex sphingolipid (r_1358)
   mannosylinositol phosphorylceramide -> 0.903226 complex sphingolipid  (Golgi)

340. MIPC synthase (r_0748)
   GDP-alpha-D-mannose + inositol-P-ceramide A (C26) -> GDP + mannosylinositol phosphorylceramide A (C26)  (Golgi)
   Genes: (CSG2 [YBR036C] and CSH1 [YBR161W]) or (CSG2 [YBR036C] and SUR1 [YPL057C])
   Evidence: PMID 12954640, 18296751

341. isa MIPC (r_1514)
   mannosylinositol phosphorylceramide A (C26) -> mannosylinositol phosphorylceramide  (Golgi)

342. MIPC synthase (r_0749)
   GDP-alpha-D-mannose + inositol-P-ceramide B' (C24) -> GDP + mannosylinositol phosphorylceramide B' (C24)  (Golgi)
   Genes: (CSG2 [YBR036C] and CSH1 [YBR161W]) or (CSG2 [YBR036C] and SUR1 [YPL057C])
   Evidence: PMID 12954640, 18296751

343. isa MIPC (r_1509)
   mannosylinositol phosphorylceramide B' (C24) -> 0.964286 mannosylinositol phosphorylceramide  (Golgi)

344. MIPC synthase (r_0750)
   GDP-alpha-D-mannose + inositol-P-ceramide B' (C26) -> GDP + mannosylinositol phosphorylceramide B' (C26)  (Golgi)
   Genes: (CSG2 [YBR036C] and CSH1 [YBR161W]) or (CSG2 [YBR036C] and SUR1 [YPL057C])
   Evidence: PMID 12954640, 18296751

345. isa MIPC (r_1510)
   mannosylinositol phosphorylceramide B' (C26) -> mannosylinositol phosphorylceramide  (Golgi)

346. MIPC synthase (r_0751)
   GDP-alpha-D-mannose + inositol-P-ceramide B (C24) -> GDP + mannosylinositol phosphorylceramide B (C24)  (Golgi)
   Genes: (CSG2 [YBR036C] and CSH1 [YBR161W]) or (CSG2 [YBR036C] and SUR1 [YPL057C])
   Evidence: PMID 12954640, 18296751

347. isa MIPC (r_1515)
   mannosylinositol phosphorylceramide B (C24) -> 0.964286 mannosylinositol phosphorylceramide  (Golgi)

348. MIPC synthase (r_0752)
   GDP-alpha-D-mannose + inositol-P-ceramide B (C26) -> GDP + mannosylinositol phosphorylceramide B (C26)  (Golgi)
   Genes: (CSG2 [YBR036C] and CSH1 [YBR161W]) or (CSG2 [YBR036C] and SUR1 [YPL057C])
   Evidence: PMID 12954640, 18296751

349. isa MIPC (r_1516)
   mannosylinositol phosphorylceramide B (C26) -> mannosylinositol phosphorylceramide  (Golgi)

350. MIPC synthase (r_0753)
   GDP-alpha-D-mannose + inositol-P-ceramide C (C24) -> GDP + mannosylinositol phosphorylceramide C (C24)  (Golgi)
   Genes: (CSG2 [YBR036C] and CSH1 [YBR161W]) or (CSG2 [YBR036C] and SUR1 [YPL057C])
   Evidence: PMID 12954640, 18296751

351. isa MIPC (r_1511)
   mannosylinositol phosphorylceramide C (C24) -> 0.964286 mannosylinositol phosphorylceramide  (Golgi)

352. MIPC synthase (r_0754)
   GDP-alpha-D-mannose + inositol-P-ceramide C (C26) -> GDP + mannosylinositol phosphorylceramide C (C26)  (Golgi)
   Genes: (CSG2 [YBR036C] and CSH1 [YBR161W]) or (CSG2 [YBR036C] and SUR1 [YPL057C])
   Evidence: PMID 12954640, 18296751

353. isa MIPC (r_1512)
   mannosylinositol phosphorylceramide C (C26) -> mannosylinositol phosphorylceramide  (Golgi)

354. MIPC synthase (r_0755)
   GDP-alpha-D-mannose + inositol-P-ceramide D (C24) -> GDP + mannosylinositol phosphorylceramide D (C24)  (Golgi)
   Genes: (CSG2 [YBR036C] and CSH1 [YBR161W]) or (CSG2 [YBR036C] and SUR1 [YPL057C])
   Evidence: PMID 12954640, 18296751

355. isa MIPC (r_1517)
   mannosylinositol phosphorylceramide D (C24) -> 0.964286 mannosylinositol phosphorylceramide  (Golgi)

356. MIPC synthase (r_0756)
   GDP-alpha-D-mannose + inositol-P-ceramide D (C26) -> GDP + mannosylinositol phosphorylceramide D (C26)  (Golgi)
   Genes: (CSG2 [YBR036C] and CSH1 [YBR161W]) or (CSG2 [YBR036C] and SUR1 [YPL057C])
   Evidence: PMID 12954640, 18296751

357. isa MIPC (r_1518)
   mannosylinositol phosphorylceramide D (C26) -> mannosylinositol phosphorylceramide  (Golgi)

358. myo-inositol-1-phosphate synthase (r_0758)
   D-glucose 6-phosphate -> 1D-myo-inositol 1-phosphate  (cytoplasm)
   Genes: INO1 [YJL153C]

359. NAD diphosphatase (r_0764)
   H2O + NAD -> AMP + 2 H+ + NMN  (peroxisome)
   Genes: NPY1 [YGL067W]

360. NAD synthase (r_0769)
   L-glutamine + ATP + deamido-NAD(+) + H2O <-> AMP + diphosphate + H+ + NAD + L-glutamate  (nucleus)
   Genes: QNS1 [YHR074W]
   Evidence: PMID 12771147

361. NADH kinase (r_0771)
   ATP + NADH -> ADP + H+ + NADPH  (cytoplasm)
   Genes: YEF1 [YEL041W] or UTR1 [YJR049C]
   Evidence: PMID 15978040

362. NADH kinase mitochondrial (r_0772)
   ATP + NADH -> ADP + H+ + NADPH  (mitochondrion)
   Genes: YEF1 [YEL041W] or UTR1 [YJR049C] or POS5 [YPL188W]
   Evidence: PMID 15978040

363. NADH:ubiquinone oxidoreductase (r_0773)
   H+ + NADH + ubiquinone-6 -> NAD + ubiquinol-6  (mitochondrion)
   Genes: NDI1 [YML120C]

364. nucleoside triphosphatase (r_0804)
   GTP + H2O -> GDP + H+ + phosphate  (cytoplasm)
   Genes: YND1 [YER005W]
   Evidence: PMID 10409709

365. O-acetylhomoserine (thiol)-lyase (r_0812)
   methanethiol + O-acetyl-L-homoserine -> acetate + H+ + L-methionine  (cytoplasm)
   Genes: MET17 [YLR303W]
   Evidence: PMID 15042590

366. phosphoadenylyl-sulfate reductase (thioredoxin) (r_0883)
   3'-phospho-5'-adenylyl sulfate + TRX1 -> adenosine 3',5'-bismonophosphate + 2 H+ + sulphite + TRX1 disulphide  (cytoplasm)
   Genes: (TRX2 [YGR209C] and MET16 [YPR167C]) or (TRX1 [YLR043C] and MET16 [YPR167C])
   Evidence: PMID 2203779

367. 3',5'-bisphosphate nucleotidase (r_0032)
   adenosine 3',5'-bismonophosphate + H2O -> AMP + phosphate  (cytoplasm)
   Genes: MET22 [YOL064C]
   Evidence: PMID 7809627

368. poylamine oxidase (r_0937)
   H2O + oxygen + spermine -> 3-aminopropanal + hydrogen peroxide + spermidine  (cytoplasm)
   Genes: FMS1 [YMR020W]
   Evidence: PMID 12670477

369. aldehyde dehydrogenase (3-aminopropanal, NAD) (r_0172)
   3-aminopropanal + H2O + NAD -> beta-alanine + 2 H+ + NADH  (cytoplasm)
   Genes: ALD3 [YMR169C] or ALD2 [YMR170C]
   Evidence: PMID 12586697

370. spermidine acetyltransferase (r_2050)
   acetyl-CoA + spermidine -> coenzyme A + H+ + N(1)-acetylspermidine  (cytoplasm)

371. polyamine oxidase (r_0929)
   H2O + N(1)-acetylspermidine + oxygen -> 3-aminopropanal + hydrogen peroxide + N-acetylputrescine  (cytoplasm)
   Genes: FMS1 [YMR020W]
   Evidence: PMID 12670477

372. proline oxidase (NAD) (r_0940)
   L-proline + FAD -> 1-pyrroline-5-carboxylate + FADH2  (mitochondrion)
   Genes: PUT1 [YLR142W]

373. purine-nucleoside phosphorylase (r_0943)
   nicotinamide ribose + phosphate -> alpha-D-ribose 1-phosphate + H+ + nicotinamide  (cytoplasm)
   Genes: URH1 [YDR400W] and MEU1 [YLR017W] and PNP1 [YLR209C]
   Evidence: PMID 17482543

374. nicotinamidase (r_0781)
   H2O + nicotinamide -> ammonium + nicotinate  (cytoplasm)
   Genes: PNC1 [YGL037C]

375. guanosine phosphorylase (r_0950)
   guanosine + phosphate <-> alpha-D-ribose 1-phosphate + guanine  (mitochondrion)
   Genes: PNP1 [YLR209C]
   Evidence: PMID 23670538

376. pyridoxal oxidase (r_0953)
   ammonium + 2 H2O + 0.5 oxygen + pyridoxal -> 2 hydrogen peroxide + pyridoxamine  (cytoplasm)
   Genes: PDX3 [YBR035C]

377. pyridoxamine kinase (r_2026)
   ATP + pyridoxamine -> ADP + H+ + pyridoxamine 5'-phosphate  (cytoplasm)

378. pyridoxamine 5'-phosphate oxidase (r_0954)
   H2O + oxygen + pyridoxamine 5'-phosphate -> ammonium + hydrogen peroxide + pyridoxal 5'-phosphate  (cytoplasm)
   Genes: PDX3 [YBR035C]

379. pyridoxamine phosphatase (r_2027)
   H2O + pyridoxamine 5'-phosphate -> phosphate + pyridoxamine  (cytoplasm)

380. pyruvate dehydrogenase (r_0961)
   coenzyme A + NAD + pyruvate -> acetyl-CoA + carbon dioxide + NADH  (mitochondrion)
   Genes: PDB1 [YBR221C] and PDA1 [YER178W] and LPD1 [YFL018C] and PDX1 [YGR193C] and LAT1 [YNL071W]
   Evidence: PMID 8433986

381. quinone oxidoreductase (r_0963)
   2-hexaprenyl-6-methoxy-3-methyl-1,4-benzoquinone + H+ + NADH + oxygen -> 2-hexaprenyl-5-hydroxy-6-methoxy-3-methyl-1,4-benzoquinone + H2O + NAD  (mitochondrion)
   Genes: COQ4 [YDR204W] and COQ8 [YGL119W] and COQ6 [YGR255C] and COQ9 [YLR201C] and COQ5 [YML110C] and COQ3 [YOL096C] and CAT5 [YOR125C]

382. hexaprenyldihydroxybenzoate methyltransferase (r_0532)
   2-hexaprenyl-5-hydroxy-6-methoxy-3-methyl-1,4-benzoquinone + H+ + S-adenosyl-L-methionine -> S-adenosyl-L-homocysteine + ubiquinol-6  (mitochondrion)
   Genes: COQ4 [YDR204W] and COQ8 [YGL119W] and COQ6 [YGR255C] and COQ9 [YLR201C] and COQ5 [YML110C] and COQ3 [YOL096C] and CAT5 [YOR125C]

383. sirohydrochlorin dehydrogenase (r_0998)
   NAD + precorrin-2 -> H+ + NADH + sirohydrochlorin  (cytoplasm)
   Genes: MET8 [YBR213W]
   Evidence: PMID 11980703

384. spontaneous cis-aconitate(3-) to trans-aconitate (r_1008)
   cis-aconitate <-> trans-aconitate  (mitochondrion)
   Evidence: PMID 11329290

385. spontaneous cis-aconitate(3-) to trans-aconitate (r_1009)
   cis-aconitate <-> trans-aconitate  (cytoplasm)
   Evidence: PMID 11329290

386. trans-aconitate 3-methyltransferase (r_1046)
   S-adenosyl-L-methionine + trans-aconitate -> (2E)-3-(methoxycarbonyl)pent-2-enedioic acid + S-adenosyl-L-homocysteine  (cytoplasm)
   Genes: TMT1 [YER175C]
   Evidence: PMID 15147181

387. squalene epoxidase (NAD) (r_1010)
   H+ + NADH + oxygen + squalene -> (S)-2,3-epoxysqualene + H2O + NAD  (endoplasmic reticulum)
   Genes: ERG1 [YGR175C]
   Evidence: PMID 10622712

388. squalene synthase (r_1012)
   2 farnesyl diphosphate + H+ + NADPH -> 2 diphosphate + NADP(+) + squalene  (cytoplasm)
   Genes: ERG9 [YHR190W]

389. thiamin diphosphatase (r_1032)
   2 H2O + TDP -> H+ + 2 phosphate + thiamine  (extracellular)
   Genes: PHO3 [YBR092C]

390. thioredoxin (r_1037)
   hydrogen peroxide + TRX1 -> 2 H2O + TRX1 disulphide  (nucleus)
   Genes: (TRX2 [YGR209C] and DOT5 [YIL010W]) or (DOT5 [YIL010W] and TRX1 [YLR043C])
   Evidence: PMID 12730197

391. trans-pentaprenyltranstransferase (r_1047)
   isopentenyl diphosphate + pentaprenyl diphosphate -> diphosphate + hexaprenyl diphosphate  (mitochondrion)
   Genes: COQ1 [YBR003W]
   Evidence: PMID 2198286

392. tryptophan synthase (indoleglycerol phosphate) (r_1055)
   1-C-(indol-3-yl)glycerol 3-phosphate + L-serine -> glyceraldehyde 3-phosphate + H2O + L-tryptophan  (cytoplasm)
   Genes: TRP5 [YGL026C]
   Evidence: PMID 6342605

393. UDP-glucose:ergosterol glucosyltransferase (r_1068)
   ergosterol + UDP-D-glucose -> ergosterol 3-beta-D-glucoside + H+ + UDP  (cytoplasm)
   Genes: ATG26 [YLR189C]
   Evidence: PMID 10224056

394. UDPglucose 4-epimerase (r_1070)
   UDP-D-glucose <-> UDP-D-galactose  (cytoplasm)
   Genes: GAL10 [YBR019C]

395. pyridoxine kinase (r_2029)
   ATP + pyridoxine -> ADP + H+ + pyridoxine 5'-phosphate  (cytoplasm)
   Genes: BUD16 [YEL029C]

396. spontaneous kynurenic acid to quinaldic acid (r_2113)
   kynurenic acid -> quinaldic acid  (cytoplasm)
   Evidence: PMID 18205391

397. fatty-acyl-CoA synthase (n-C16:0CoA) (r_2140)
   acetyl-CoA + 21 H+ + 7 malonyl-CoA + 14 NADPH -> 7 carbon dioxide + 7 coenzyme A + 7 H2O + 14 NADP(+) + palmitoyl-CoA  (cytoplasm)
   Genes: FAS1 [YKL182W] and FAS2 [YPL231W]
   Evidence: PMID 22345606

398. fatty-acyl-CoA synthase (n-C18:0CoA) (r_2141)
   acetyl-CoA + 24 H+ + 8 malonyl-CoA + 16 NADPH -> 8 carbon dioxide + 8 coenzyme A + 8 H2O + 16 NADP(+) + stearoyl-CoA  (cytoplasm)
   Genes: FAS1 [YKL182W] and FAS2 [YPL231W]
   Evidence: PMID 22345606

399. B-ketoacyl-ACP synthase (acetoacetyl-ACP) (r_2142)
   acetyl-ACP + carboxyacetyl-ACP + H+ -> carbon dioxide + ACP1 + acetoacetyl-ACP  (mitochondrion)
   Genes: CEM1 [YER061C] and ACP1 [YKL192C]
   Evidence: PMID 8412701

400. 3-oxoacyl-ACP reductase (3-hydroxybutanoyl-ACP) (r_2145)
   acetoacetyl-ACP + NADPH + H+ -> NADP(+) + 3-hydroxybutanoyl-ACP  (mitochondrion)
   Genes: OAR1 [YKL055C]
   Evidence: PMID 9388293

401. 3-hydroxyacyl-thioester dehydratase (trans-but-2-enoyl-ACP) (r_2148)
   3-hydroxybutanoyl-ACP <-> H2O + trans-but-2-enoyl-ACP  (mitochondrion)
   Genes: HTD2 [YHR067W]
   Evidence: PMID 15387819

402. enoyl-ACP reductase (butanoyl-ACP) (r_2151)
   trans-but-2-enoyl-ACP + NADPH + H+ -> NADP(+) + butanoyl-ACP  (mitochondrion)
   Genes: ETR1 [YBR026C]
   Evidence: PMID 11509667

403. B-ketoacyl-ACP synthase (3-oxo-hexanoyl-ACP) (r_2143)
   butanoyl-ACP + carboxyacetyl-ACP + H+ -> carbon dioxide + ACP1 + 3-oxo-hexanoyl-ACP  (mitochondrion)
   Genes: CEM1 [YER061C] and ACP1 [YKL192C]
   Evidence: PMID 8412701

404. 3-oxoacyl-ACP reductase (3-hydroxyhexanoyl-ACP) (r_2146)
   3-oxo-hexanoyl-ACP + NADPH + H+ -> NADP(+) + 3-hydroxyhexanoyl-ACP  (mitochondrion)
   Genes: OAR1 [YKL055C]
   Evidence: PMID 9388293

405. 3-hydroxyacyl-thioester dehydratase (trans-hex-2-enoyl-ACP) (r_2149)
   3-hydroxyhexanoyl-ACP <-> H2O + trans-hex-2-enoyl-ACP  (mitochondrion)
   Genes: HTD2 [YHR067W]
   Evidence: PMID 15387819

406. enoyl-ACP reductase (hexanoyl-ACP) (r_2152)
   trans-hex-2-enoyl-ACP + NADPH + H+ -> NADP(+) + hexanoyl-ACP  (mitochondrion)
   Genes: ETR1 [YBR026C]
   Evidence: PMID 11509667

407. B-ketoacyl-ACP synthase (3-oxo-octanoyl-ACP) (r_2144)
   hexanoyl-ACP + carboxyacetyl-ACP + H+ -> carbon dioxide + ACP1 + 3-oxo-octanoyl-ACP  (mitochondrion)
   Genes: CEM1 [YER061C] and ACP1 [YKL192C]
   Evidence: PMID 8412701

408. 3-oxoacyl-ACP reductase (3-hydroxyoctanoyl-ACP) (r_2147)
   3-oxo-octanoyl-ACP + NADPH + H+ -> NADP(+) + 3-hydroxyoctanoyl-ACP  (mitochondrion)
   Genes: OAR1 [YKL055C]
   Evidence: PMID 9388293

409. 3-hydroxyacyl-thioester dehydratase (trans-oct-2-enoyl-ACP) (r_2150)
   3-hydroxyoctanoyl-ACP <-> H2O + trans-oct-2-enoyl-ACP  (mitochondrion)
   Genes: HTD2 [YHR067W]
   Evidence: PMID 15387819

410. enoyl-ACP reductase (octanoyl-ACP) (r_2153)
   trans-oct-2-enoyl-ACP + NADPH + H+ -> NADP(+) + octanoyl-ACP  (mitochondrion)
   Genes: ETR1 [YBR026C]
   Evidence: PMID 11509667

411. fatty-acid--CoA ligase (dodecanoate), ER membrane (r_2194)
   ATP + coenzyme A + laurate <-> AMP + diphosphate + lauroyl-CoA  (endoplasmic reticulum membrane)
   Genes: FAA1 [YOR317W]
   Evidence: PMID 22345606

412. elongase I (3-oxotetradecanoyl-CoA) (r_2154)
   lauroyl-CoA + malonyl-CoA + H+ -> carbon dioxide + coenzyme A + 3-oxotetradecanoyl-CoA  (endoplasmic reticulum membrane)
   Genes: ELO1 [YJL196C]
   Evidence: PMID 22345606

413. B-ketoacyl-CoA reductase ((S)-3-hydroxytetradecanoyl-CoA) (r_2161)
   3-oxotetradecanoyl-CoA + NADPH + H+ -> NADP(+) + (S)-3-hydroxytetradecanoyl-CoA  (endoplasmic reticulum membrane)
   Genes: IFA38 [YBR159W]
   Evidence: PMID 22345606

414. B-hydroxyacyl-CoA dehydratase (trans-tetradec-2-enoyl-CoA) (r_2168)
   (S)-3-hydroxytetradecanoyl-CoA <-> H2O + trans-tetradec-2-enoyl-CoA  (endoplasmic reticulum membrane)
   Genes: PHS1 [YJL097W]
   Evidence: PMID 22345606

415. trans-2-enoyl-CoA reductase (n-C14:0CoA) (r_2175)
   trans-tetradec-2-enoyl-CoA + NADPH + H+ -> NADP(+) + myristoyl-CoA  (endoplasmic reticulum membrane)
   Genes: TSC13 [YDL015C]
   Evidence: PMID 22345606

416. elongase I (3-oxopalmitoyl-CoA) (r_2155)
   myristoyl-CoA + malonyl-CoA + H+ -> carbon dioxide + coenzyme A + 3-oxopalmitoyl-CoA  (endoplasmic reticulum membrane)
   Genes: ELO1 [YJL196C]
   Evidence: PMID 22345606

417. B-ketoacyl-CoA reductase ((S)-3-hydroxypalmitoyl-CoA) (r_2162)
   3-oxopalmitoyl-CoA + NADPH + H+ -> NADP(+) + (S)-3-hydroxypalmitoyl-CoA  (endoplasmic reticulum membrane)
   Genes: IFA38 [YBR159W]
   Evidence: PMID 22345606

418. B-hydroxyacyl-CoA dehydratase (trans-hexadec-2-enoyl-CoA) (r_2169)
   (S)-3-hydroxypalmitoyl-CoA <-> H2O + trans-hexadec-2-enoyl-CoA  (endoplasmic reticulum membrane)
   Genes: PHS1 [YJL097W]
   Evidence: PMID 22345606

419. trans-2-enoyl-CoA reductase (n-C16:0CoA) (r_2176)
   trans-hexadec-2-enoyl-CoA + NADPH + H+ -> NADP(+) + palmitoyl-CoA  (endoplasmic reticulum membrane)
   Genes: TSC13 [YDL015C]
   Evidence: PMID 22345606

420. elongase II (3-oxooctadecanoyl-CoA) (r_2156)
   palmitoyl-CoA + malonyl-CoA + H+ -> carbon dioxide + coenzyme A + 3-oxooctadecanoyl-CoA  (endoplasmic reticulum membrane)
   Genes: ELO2 [YCR034W]
   Evidence: PMID 22345606

421. B-ketoacyl-CoA reductase (3-hydroxyoctadecanoyl-CoA) (r_2163)
   3-oxooctadecanoyl-CoA + NADPH + H+ -> NADP(+) + 3-hydroxyoctadecanoyl-CoA  (endoplasmic reticulum membrane)
   Genes: IFA38 [YBR159W]
   Evidence: PMID 22345606

422. B-hydroxyacyl-CoA dehydratase (trans-octadec-2-enoyl-CoA) (r_2170)
   3-hydroxyoctadecanoyl-CoA <-> H2O + trans-octadec-2-enoyl-CoA  (endoplasmic reticulum membrane)
   Genes: PHS1 [YJL097W]
   Evidence: PMID 22345606

423. trans-2-enoyl-CoA reductase (n-C18:0CoA) (r_2177)
   trans-octadec-2-enoyl-CoA + NADPH + H+ -> NADP(+) + stearoyl-CoA  (endoplasmic reticulum membrane)
   Genes: TSC13 [YDL015C]
   Evidence: PMID 22345606

424. elongase II or III (3-oxoicosanoyl-CoA) (r_2157)
   stearoyl-CoA + malonyl-CoA + H+ -> carbon dioxide + coenzyme A + 3-oxoicosanoyl-CoA  (endoplasmic reticulum membrane)
   Genes: ELO2 [YCR034W] or ELO3 [YLR372W]
   Evidence: PMID 22345606

425. B-ketoacyl-CoA reductase (3-hydroxyicosanoyl-CoA) (r_2164)
   3-oxoicosanoyl-CoA + NADPH + H+ -> NADP(+) + 3-hydroxyicosanoyl-CoA  (endoplasmic reticulum membrane)
   Genes: IFA38 [YBR159W]
   Evidence: PMID 22345606

426. B-hydroxyacyl-CoA dehydratase (trans-icos-2-enoyl-CoA) (r_2171)
   3-hydroxyicosanoyl-CoA <-> H2O + trans-icos-2-enoyl-CoA  (endoplasmic reticulum membrane)
   Genes: PHS1 [YJL097W]
   Evidence: PMID 22345606

427. trans-2-enoyl-CoA reductase (n-C20:0CoA) (r_2178)
   trans-icos-2-enoyl-CoA + NADPH + H+ -> NADP(+) + icosanoyl-CoA  (endoplasmic reticulum membrane)
   Genes: TSC13 [YDL015C]
   Evidence: PMID 22345606

428. elongase II or III (3-oxodocosanoyl-CoA) (r_2158)
   icosanoyl-CoA + malonyl-CoA + H+ -> carbon dioxide + coenzyme A + 3-oxodocosanoyl-CoA  (endoplasmic reticulum membrane)
   Genes: ELO2 [YCR034W] or ELO3 [YLR372W]
   Evidence: PMID 22345606

429. B-ketoacyl-CoA reductase (3-hydroxydocosanoyl-CoA) (r_2165)
   3-oxodocosanoyl-CoA + NADPH + H+ -> NADP(+) + 3-hydroxydocosanoyl-CoA  (endoplasmic reticulum membrane)
   Genes: IFA38 [YBR159W]
   Evidence: PMID 22345606

430. B-hydroxyacyl-CoA dehydratase (trans-docos-2-enoyl-CoA) (r_2172)
   3-hydroxydocosanoyl-CoA <-> H2O + trans-docos-2-enoyl-CoA  (endoplasmic reticulum membrane)
   Genes: PHS1 [YJL097W]
   Evidence: PMID 22345606

431. trans-2-enoyl-CoA reductase (n-C22:0CoA) (r_2179)
   trans-docos-2-enoyl-CoA + NADPH + H+ -> NADP(+) + docosanoyl-CoA  (endoplasmic reticulum membrane)
   Genes: TSC13 [YDL015C]
   Evidence: PMID 22345606

432. elongase II or III (3-oxotetracosanoyl-CoA) (r_2159)
   docosanoyl-CoA + malonyl-CoA + H+ -> carbon dioxide + coenzyme A + 3-oxotetracosanoyl-CoA  (endoplasmic reticulum membrane)
   Genes: ELO2 [YCR034W] or ELO3 [YLR372W]
   Evidence: PMID 22345606

433. B-ketoacyl-CoA reductase (3-hydroxytetracosanoyl-CoA) (r_2166)
   3-oxotetracosanoyl-CoA + NADPH + H+ -> NADP(+) + 3-hydroxytetracosanoyl-CoA  (endoplasmic reticulum membrane)
   Genes: IFA38 [YBR159W]
   Evidence: PMID 22345606

434. B-hydroxyacyl-CoA dehydratase (trans-tetracos-2-enoyl-CoA) (r_2173)
   3-hydroxytetracosanoyl-CoA <-> H2O + trans-tetracos-2-enoyl-CoA  (endoplasmic reticulum membrane)
   Genes: PHS1 [YJL097W]
   Evidence: PMID 22345606

435. trans-2-enoyl-CoA reductase (n-C24:0CoA) (r_2180)
   trans-tetracos-2-enoyl-CoA + NADPH + H+ -> NADP(+) + tetracosanoyl-CoA  (endoplasmic reticulum membrane)
   Genes: TSC13 [YDL015C]
   Evidence: PMID 22345606

436. elongase III (3-oxohexacosanoyl-CoA) (r_2160)
   tetracosanoyl-CoA + malonyl-CoA + H+ -> carbon dioxide + coenzyme A + 3-oxohexacosanoyl-CoA  (endoplasmic reticulum membrane)
   Genes: ELO3 [YLR372W]
   Evidence: PMID 22345606

437. B-ketoacyl-CoA reductase ((S)-3-hydroxyhexacosanoyl-CoA) (r_2167)
   3-oxohexacosanoyl-CoA + NADPH + H+ -> NADP(+) + (S)-3-hydroxyhexacosanoyl-CoA  (endoplasmic reticulum membrane)
   Genes: IFA38 [YBR159W]
   Evidence: PMID 22345606

438. B-hydroxyacyl-CoA dehydratase (trans-hexacos-2-enoyl-CoA) (r_2174)
   (S)-3-hydroxyhexacosanoyl-CoA <-> H2O + trans-hexacos-2-enoyl-CoA  (endoplasmic reticulum membrane)
   Genes: PHS1 [YJL097W]
   Evidence: PMID 22345606

439. trans-2-enoyl-CoA reductase (n-C26:0CoA) (r_2181)
   trans-hexacos-2-enoyl-CoA + NADPH + H+ -> NADP(+) + hexacosanoyl-CoA  (endoplasmic reticulum membrane)
   Genes: TSC13 [YDL015C]
   Evidence: PMID 22345606

440. fatty-acid--CoA ligase (cerotic acid), ER membrane (r_2215)
   ATP + coenzyme A + cerotic acid <-> AMP + diphosphate + hexacosanoyl-CoA  (endoplasmic reticulum membrane)
   Genes: FAT1 [YBR041W]
   Evidence: PMID 22345606